Organism: Pasteurella multocida (strain Pm70)

Sub-pathway: S-adenosyl-L-methionine from L-methionine
Step 1 of 1: S-adenosylmethionine synthase, gene metK (PM1027), UniProt P57897, EC 2.5.1.6
  L-methionine + ATP + H2O = S-adenosyl-L-methionine + phosphate + diphosphate [RHEA:21080]
  Cofactors: Mg(2+), K(+)
  Location: Cytoplasm
  Function: Catalyzes the formation of S-adenosylmethionine (AdoMet) from methionine and ATP. The overall synthetic reaction is composed of two sequential steps, AdoMet formation and the subsequent tripolyphosphate hydrolysis which occurs prior to release of AdoMet from the enzyme.
  Evidence for the pathway: by sequence model

Pathway: S-adenosyl-L-methionine biosynthesis (amino-acid biosynthesis) in Pasteurella multocida (strain Pm70).
